CG8534, CG8534 gene product from transcript CG8534-RA (Drosophila melanogaster)
============================================================

Lipid-related gene in the LIPID MAPS Proteome Database (LMP008908). Gene ID 41210. UniProt Q9VH59.

Synonyms: Dmel\CG8534
Map Location: 85E10-85E10
Catalytic Activity: A very-long-chain acyl-CoA + malonyl-CoA = CoA + a very-long-chain 3-oxoacyl-CoA + CO(2).
Similarity: Belongs to the ELO family.
GO function: fatty acid elongase activity (ISS)
GO process: fatty acid elongation (ISS)
GO component: integral component of membrane (IEA)
Domains: ELO family